Compound: Dehydrotremetone
KEGG compound C08741

## Properties
Formula: C13H12O2
Exact mass: 200.0837
Mol weight: 200.23

## Cross-references
CAS: 3015-20-1
PubChem: 10934
KNApSAcK: C00002395
NIKKAJI: J80.616A
